LEU1 (SGD:S000002977)
GO-CAM causal activity model. Organism: Saccharomyces cerevisiae S288C.

Annotated activities:
- LEU1 has 3-isopropylmalate dehydratase activity [mutant phenotype: PMID 5724969]
- LEU1 acts in L-leucine biosynthetic process [mutant phenotype: PMID 5724969]
Other statements:
- LEU1 (located in cytoplasmic stress granule) [high throughput direct assay: PMID 26777405]
- LEU1 (located in cytosol) [direct assay: PMID 4355481]